Organism: Homo sapiens

Regulation collected from pathway and interaction resources:
FOXP3 (Forkhead box protein P3) regulates transcription of [this gene product] [HTRIdb; PMID 20554955]
POU5F1 (POU domain, class 5, transcription factor 1) induces transcription of [this gene product] [ExTRI, NTNU.Curated; PMID 20505756]
Binding partners, no direction known: CETN2 [HINT, IntAct; PMID 19615732, 33961781, 28514442]

Intercellular roles and location: intracellular

Target: USP44
Identifier: Q9H0E7
Protein name: Ubiquitin carboxyl-terminal hydrolase 44